Organism: Mus musculus

Ligands in cell-cell communication lists:
1. Tgfb1 (Transforming growth factor beta-1 proprotein): listed by Cain 2020, OmniPath ligrecextra, Skelly 2018

Receptor: Cd109
Protein name: CD109 antigen